Argininosuccinate lyase (gene ARGH, UniProt Q4L4X6, HMDBP12552); also called ASAL, Arginosuccinase

Organism: Staphylococcus haemolyticus JCSC1435
EC: 4.3.2.1
Domains: Lyase_1 (PF00206), ASL_C2 (PF14698)

Reactions
reaction R01086 (experimental data)

Associated metabolites
Carbamoyl

Pathways
Alanine, aspartate and glutamate metabolism (map00250); Arginine biosynthesis (map00220); Biosynthesis of amino acids (map01230); Biosynthesis of secondary metabolites (map01110); L-arginine biosynthesis

Gene Ontology
Biological process: arginine biosynthetic process via ornithine
Cellular component: cytoplasm
Molecular function: argininosuccinate lyase activity

References
PMID 16237012